Reaction: H(+) [side 1] + ADP [side 1] + gly-L-asn [side 1] + phosphate [side 1] = ATP [side 1] + gly-L-asn [side 2] + H2O [side 1]
Mass and charge balanced. Transport between compartments.
Compounds:
- H(+) (MNXM1; mnx:PROTON), H, charge 1, SMILES [H+]
- ADP (MNXM40333; chebi:456216), C10H12N5O10P2, charge -3, SMILES NC1=NC=NC2=C1N=CN2[C@@H]1O[C@H](COP(=O)([O-])OP(=O)([O-])[O-])[C@@H](O)[C@H]1O
- gly-L-asn (MNXM525978; seedM:cpd29690)
- phosphate (MNXM9; chebi:43474), HO4P, charge -2, SMILES [H]OP(=O)([O-])[O-]
- ATP (MNXM3; chebi:30616), C10H12N5O13P3, charge -4, SMILES NC1=NC=NC2=C1N=CN2[C@@H]1O[C@H](COP(=O)([O-])OP(=O)([O-])OP(=O)([O-])[O-])[C@@H](O)[C@H]1O
- H2O (WATER; mnx:WATER), H2O, charge 0, SMILES [H]O[H]

The same reaction in each source database:
- ModelSEED: H2O [inside] + ATP [inside] + gly-L-asn [outside] = ADP [inside] + Phosphate [inside] + H+ [inside] + gly-L-asn [inside]

Names: Dipeptide transport via ABC system (gly-asn) (periplasm); DIPEPGNabctpp; Dipeptide transport via ABC system (gly-asn)

Source identifiers: ModelSEED rxn30276
MetaNetX MNXR179199
